Organism: Pseudomonas fluorescens (strain ATCC BAA-477 / NRRL B-23932 / Pf-5)

Member: Phosphomethylpyrimidine synthase, gene thiC (PFL_0538), UniProt Q4KJA1, EC 4.1.99.17
  5-amino-1-(5-phospho-beta-D-ribosyl)imidazole + S-adenosyl-L-methionine = 4-amino-2-methyl-5-(phosphooxymethyl)pyrimidine + CO + 5'-deoxyadenosine + formate + L-methionine + 3 H(+) [RHEA:24840]
  Cofactors: [4Fe-4S] cluster
  Evidence for the pathway: by sequence model
Member: Thiazole synthase, gene thiG (PFL_5850), UniProt Q4K4C5, EC 2.8.1.10
  [ThiS sulfur-carrier protein]-C-terminal-Gly-aminoethanethioate + 2-iminoacetate + 1-deoxy-D-xylulose 5-phosphate = [ThiS sulfur-carrier protein]-C-terminal Gly-Gly + 2-[(2R,5Z)-2-carboxy-4-methylthiazol-5(2H)-ylidene]ethyl phosphate + 2 H2O + H(+) [RHEA:26297]
  Location: Cytoplasm
  Function: Catalyzes the rearrangement of 1-deoxy-D-xylulose 5-phosphate (DXP) to produce the thiazole phosphate moiety of thiamine. Sulfur is provided by the thiocarboxylate moiety of the carrier protein ThiS. In vitro, sulfur can be provided by H(2)S.
  Evidence for the pathway: by sequence model

Sub-pathway: thiamine phosphate from 4-amino-2-methyl-5-diphosphomethylpyrimidine and 4-methyl-5-(2-phosphoethyl)-thiazole
Step 1 of 1: Thiamine-phosphate synthase, gene thiE (PFL_5428), UniProt Q4K5I7, EC 2.5.1.3
  2-[(2R,5Z)-2-carboxy-4-methylthiazol-5(2H)-ylidene]ethyl phosphate + 4-amino-2-methyl-5-(diphosphooxymethyl)pyrimidine + 2 H(+) = thiamine phosphate + CO2 + diphosphate [RHEA:47844]
  2-(2-carboxy-4-methylthiazol-5-yl)ethyl phosphate + 4-amino-2-methyl-5-(diphosphooxymethyl)pyrimidine + 2 H(+) = thiamine phosphate + CO2 + diphosphate [RHEA:47848]
  4-methyl-5-(2-phosphooxyethyl)-thiazole + 4-amino-2-methyl-5-(diphosphooxymethyl)pyrimidine + H(+) = thiamine phosphate + diphosphate [RHEA:22328]
  Cofactors: Mg(2+)
  Evidence for the pathway: by sequence model

Pathway: thiamine diphosphate biosynthesis (cofactor biosynthesis) in Pseudomonas fluorescens (strain ATCC BAA-477 / NRRL B-23932 / Pf-5).
